ABCF1: pathway-derived functional interactions
Reactome functional interaction network. Organism: Homo sapiens.

ABCF1 is functionally linked, without direction, to [same complex, shared input] EIF2S1, EIF2S2, EIF2S3.